Adenine Nucleotides
Rattus norvegicus, Comparative Toxicogenomics Database, MeSH D000227

Effects on cell and tissue processes:
- [linsidomine affects nucleoside phosphate metabolic process] which results in decreased abundance of Adenine Nucleotides, in Cerebellar Cortex, Interneurons, Cells, Cultured (PMID 15686499)
